Drug-Resistant Breast Cancer: Dwelling the Hippo Pathway to Manage the Treatment
Drug-Resistant Breast Cancer: Dwelling the Hippo Pathway to Manage the Treatment. Simran Kaur, et al. Breast Cancer (Dove Med Press). 2021;13:691-700. PMC8685960, F4

Hippo signaling in regulating chemo-drugs resistance.

Possible Homo sapiens genes, matched automatically to the figure's text: YAP1, TAFAZZIN, WWTR1, HHEX, HEXA, HEXB, HEXD, OGA, LATS2, LAP, ACP2, TGFB1, PICALM, LAP3, PDON2, CDKL1, CDKL2, CDKL3, CDKL4, CDKL5, CDK3, CDK4, CDK5, CDK6, CDK7, CDK8, CDK9, CDK10, CDK11A, CDK11B, CDK12, CDK13, CDK14, CDK15, CDK16, CDK17, CDK18, CDK19, CDK20, CDK1, CDK2
